# ACVR1-ACVR2B receptor complex

Organism: Homo sapiens
Source: CORUM
Cell line: HUVECs; COS1 cells, activin A induced
Purification: affinity chromatography technology; coimmunoprecipitation
Reference: PMID 8242742

ActR-I (ACVR1) binds activin A with high affinity only in the presence of ActR-IIB (ACVR2B) (PMID: 38369212).

Subunits (2):
- ACVR1 (activin A receptor type 1): Activin receptor type-1
- ACVR2B (activin A receptor type 2B): Activin receptor type-2B

Synonyms: ActR-IIB-ActR-I receptor complex
Functions: transforming growth factor beta receptor signaling pathway; activin receptor signaling pathway; activin receptor complex; activin binding
